Organism: Streptomyces coelicolor (strain ATCC BAA-471 / A3(2) / M145)

Sub-pathway: D-ribose 5-phosphate from beta-D-ribopyranose
Step 1 of 2: D-ribose pyranase, gene rbsD (SCO2749), UniProt Q9RDH8, EC 5.4.99.62
  beta-D-ribopyranose = beta-D-ribofuranose [RHEA:25432]
  Location: Cytoplasm
  Function: Catalyzes the interconversion of beta-pyran and beta-furan forms of D-ribose.
  Evidence for the pathway: by sequence model

Pathway: D-ribose degradation (carbohydrate metabolism) in Streptomyces coelicolor (strain ATCC BAA-471 / A3(2) / M145).
